C5a-C6a:S2a+*-*+O6a:C2y+O5a-C2y+O6a
KEGG reaction class RC00280 (atom-type changes at the reaction centre, the different atoms and the matched atoms)

Substrate-product pairs:
- Perillic acid / Perillyl-CoA

Reactions:
- Perillic acid + CoA + ATP <=> Perillyl-CoA + H2O + ADP + Orthophosphate (R06367)
- Perillic acid + CoA + ATP <=> Perillyl-CoA + H2O + AMP + Diphosphate (R06368)

Pathways:
- Limonene degradation (rn00903)
